Pathway: tRNA-queuosine biosynthesis
Organism: Rhizobium rhizogenes (strain K84 / ATCC BAA-868) (Agrobacterium radiobacter)

Class: tRNA modification

Member: S-adenosylmethionine:tRNA ribosyltransferase-isomerase, gene queA (Arad_2393), UniProt B9JFA8, EC 2.4.99.17
  7-aminomethyl-7-carbaguanosine(34) in tRNA + S-adenosyl-L-methionine = epoxyqueuosine(34) in tRNA + adenine + L-methionine + 2 H(+) [RHEA:32155]
  Location: Cytoplasm
  Evidence for the pathway: by sequence model
Member: NADPH-dependent 7-cyano-7-deazaguanine reductase, gene queF (Arad_3250), UniProt B9J7E0, EC 1.7.1.13
  7-aminomethyl-7-carbaguanine + 2 NADP(+) = 7-cyano-7-carbaguanine + 2 NADPH + 3 H(+) [RHEA:13409]
  Location: Cytoplasm
  Function: Catalyzes the NADPH-dependent reduction of 7-cyano-7-deazaguanine (preQ0) to 7-aminomethyl-7-deazaguanine (preQ1).
  Evidence for the pathway: by sequence model
